Putrescine biosynthesis via agmatine pathway in Levilactobacillus brevis (strain ATCC 367 / BCRC 12310 / CIP 105137 / JCM 1170 / LMG 11437 / NCIMB 947 / NCTC 947) (Lactobacillus brevis)

Class: Amine and polyamine biosynthesis

Sub-pathway: putrescine from N-carbamoylputrescine (transferase route)
Step 1 of 1: Putrescine carbamoyltransferase, gene ptcA (LVIS_2210), UniProt Q03NG2, EC 2.1.3.6
  carbamoyl phosphate + putrescine = N-carbamoylputrescine + phosphate + H(+) [RHEA:21936]
  Location: Cytoplasm
  Evidence for the pathway: by sequence model
